DPH5 (DPH5 homolog (S. cerevisiae))
Signalling relations curated in SPIKE. Organism: Homo sapiens.

Upstream: MYC activates (+) DPH5 by transcription regulation. MYC putative target genes [Zeller 2006, PMID 17093053]